L-homocysteine biosynthesis in Mycobacterium sp. (strain MCS)

Class: Amino-acid biosynthesis

Sub-pathway: L-homocysteine from S-adenosyl-L-homocysteine
Step 1 of 1: Adenosylhomocysteinase, gene ahcY (Mmcs_1336), UniProt Q1BCD6, EC 3.13.2.1
  S-adenosyl-L-homocysteine + H2O = L-homocysteine + adenosine [RHEA:21708]
  Cofactors: NAD(+)
  Location: Cytoplasm
  Function: May play a key role in the regulation of the intracellular concentration of adenosylhomocysteine.
  Evidence for the pathway: by sequence model
